MNXR203143: reaction in the MetaNetX namespace

Reaction: CMP + H(+) + 1-O-hexadecyl-2-(5Z,8Z,11Z,14Z-eicosatetraenoyl)-sn-glycero-3-phosphoethanolamine = CDP-ethanolamine + 1-O-hexadecyl-2-(5Z,8Z,11Z,14Z-eicosatetraenoyl)-sn-glycerol
Mass and charge balanced.

The same reaction in each source database:
- Rhea 80239: 1-O-hexadecyl-2-(5Z,8Z,11Z,14Z-eicosatetraenoyl)-sn-glycerol + CDP-ethanolamine = 1-O-hexadecyl-2-(5Z,8Z,11Z,14Z-eicosatetraenoyl)-sn-glycero-3-phosphoethanolamine + CMP + H(+)
